RPL36AP33 (Homo sapiens): relations recorded in Comparative Toxicogenomics Database

RPL36AP33 is affected by butanal [PMID 26079696]; valproic acid [PMID 29154799].